Reaction: benzoin (MNXM2102) = 2 benzaldehyde (MNXM371)
Mass and charge balanced.
Compounds:
- benzoin (MNXM2102; chebi:17682), C14H12O2, charge 0, SMILES O=C(C1=CC=CC=C1)C(O)C1=CC=CC=C1
- benzaldehyde (MNXM371; chebi:17169), C7H6O, charge 0, SMILES O=CC1=CC=CC=C1

The same reaction in each source database:
- KEGG: Benzoin <=> 2 Benzaldehyde
- MetaCyc: benzoin = 2 benzaldehyde
- Rhea: benzoin = 2 benzaldehyde
- SABIO-RK: Benzoin = 2 Benzaldehyde
- ModelSEED: Benzoin = 2 Benzaldehyde

Names: 2-hydroxy-1,2-diphenylethanone benzaldehyde-lyase (benzaldehyde-forming); 2-Hydroxy-1,2-diphenylethanone benzaldehyde-lyase; R00027; benzaldehyde lyase; 2-hydroxy-1,2-diphenylethanone benzaldehyde-lyase; BENZOIN-ALDOLASE-RXN.c; benzoin aldolase
EC numbers: 4.1.2.38 (benzoin aldolase)
Source identifiers: KEGG R00027, MetaCyc BENZOIN-ALDOLASE-RXN, Rhea 21460, SABIO-RK 619, ModelSEED rxn00021, ModelSEED rxn19226
MetaNetX MNXR106344
